# The Human Polyoma Virus Viroporin (PVVP) Family (TC 1.A.96)

Transporter Classification Database family. Class 1: Channels/Pores; subclass 1.A: α-Type Channels.

The agnoprotein viroporin (Suzuki et al. 2010) alters the structure of the nuclear envelope by interacting with host CBX5, disrupting CBX5 associations (Okada et al. 2001) and transporting Ca2+ (Hyser and Estes 2015). It is involved in the perinuclear-nuclear localization of the capsid protein VP1 during virion assembly and maturation. It also plays a role in the release of progeny virions from infected cells and in viral propagation by acting as a viral ionic channel in the host plasma membrane. It mediates influx of extracellular calcium ions in the host cell and may contribute to viral genome transcription and translation of viral late proteins (Suzuki et al. 2010). Virus-host protein interactions allow the host to regulate viroporin activity and suggest that viroporins may be regulated by specific interactions with host cell proteins (Suzuki et al. 2013).